C-C chemokine receptor type 3 (gene CCR3, UniProt P51677, HMDBP07576, locus 3p21.3); also called C-C CKR-3, CC-CKR-3, CCR-3, CCR3, CD193 antigen, CKR3, Eosinophil eotaxin receptor

Organism: Homo sapiens
Location: Cell membrane; Multi-pass membrane protein
General function: Involved in G-protein coupled receptor protein signaling pathway
Specific function: Receptor for a C-C type chemokine. Binds to eotaxin, eotaxin-3, MCP-3, MCP-4, RANTES and MIP-1 delta. Subsequently transduces a signal by increasing the intracellular calcium ions level. Alternative coreceptor with CD4 for HIV-1 infection
Domains: 7tm_1 (PF00001)

Associated metabolites
Calcium

Gene Ontology
Component: cell part; membrane part; intrinsic to membrane; integral to membrane
Function: molecular transducer activity; signal transducer activity; receptor activity; peptide receptor activity; peptide receptor activity, g-protein coupled; g-protein chemoattractant receptor activity; chemokine receptor activity; c-c chemokine receptor activity
Process: signaling; signaling pathway; cell surface receptor linked signaling pathway; g-protein coupled receptor protein signaling pathway

References
PMID 15489334, PMID 9789057, PMID 7622448, PMID 8642344, PMID 8676064, PMID 11196669, PMID 12079287